Raet1a (MGI:MGI:109477)
GO-CAM causal activity model. Organism: Mus musculus.

Annotated activities:
- Raet1a acts causally upstream of or within cellular response to exogenous dsRNA (occurs in macrophage) [PMID 14764662]
- Raet1a acts causally upstream of or within cellular response to lipopolysaccharide (occurs in macrophage) [PMID 14764662]
- Raet1a acts causally upstream of or within defense response to bacterium [PMID 14764662]